BCKDHA
Organism: Homo sapiens
Identifier: P12694
Protein name: 2-oxoisovalerate dehydrogenase subunit alpha, mitochondrial

Regulation collected from pathway and interaction resources:
BCKDK (Branched-chain alpha-ketoacid dehydrogenase kinase) inhibits BCKDHA [Kinexus, SIGNOR, SPIKE, iPTMnet, phosphoELM; PMID 12812918, 16396499, 3947057, 7649998, 17145710, 17353931]
PPM1K (Protein phosphatase Mn(2+)-dependent 1K) activates BCKDHA [DEPOD, HINT, SIGNOR; PMID 19411760, 27499296, 27880917, 33961781]
EPAS1 (Endothelial PAS domain-containing protein 1) regulates transcription of BCKDHA [PAZAR; PMID 20061373]
HIF1A (Hypoxia-inducible factor 1-alpha) regulates transcription of BCKDHA [HTRIdb; PMID 19828020]
Transcription factors without a cited paper, each regulates transcription of BCKDHA: MYC [JASPAR, RegNetwork, TRED, DoRothEA confidence C]
Dephosphorylation at Ser337 by PPM1K [DEPOD, SIGNOR; PMID 19411760]
Phosphorylation at Ser337 by BCKDK [KEA, PhosphoSite, SIGNOR; PMID 12812918, 3947057]; PPM1K [SIGNOR; PMID 19411760]
Phosphorylation at Ser343 by BCKDK [KEA; PMID 16396499, 3947057]
Phosphorylation at Ser347 by BCKDK [KEA, PhosphoSite; PMID 7649998]
Binding partners, no direction known: BCKDHB [DIP, HINT, HPRD, IntAct, Lit-BM-17, SPIKE; PMID 10745006, 12902323, 15166214, 15576032, 16472748, 17329260, 33961781, 17145710]

Intercellular roles and location: intracellular